Enzyme: phosphatidylglycerol---membrane-oligosaccharide glycerophosphotransferase
EC 2.7.8.20
Class: Transferases > Transferring phosphorus-containing groups > Transferases for other substituted phosphate groups
Systematic name: phosphatidylglycerol:membrane-derived-oligosaccharide-D-glucose glycerophosphotransferase
Also called: phosphoglycerol transferase; oligosaccharide glycerophosphotransferase; phosphoglycerol transferase I

Reaction:
- phosphatidylglycerol + membrane-derived-oligosaccharide D-glucose = 1,2-diacyl-sn-glycerol + membrane-derived-oligosaccharide 6-(glycerophospho)-D-glucose

Reactions in KEGG:
- Phosphatidylglycerol + Diglucosyldiacylglycerol <=> 1,2-Diacyl-sn-glycerol + Glycerophosphoglycoglycerolipid (R05081)
- Phosphatidylglycerol + alpha-Kojibiosyldiacylglycerol <=> 1,2-Diacyl-sn-glycerol + Glycerophosphoglycoglycerolipid (R10849)
- Phosphatidylglycerol + Glc2-DAG <=> 1,2-Diacyl-sn-glycerol + GroP-Glc2DAG (R12900)
- Phosphatidylglycerol + Membrane-derived-oligosaccharide D-glucose <=> 1,2-Diacyl-sn-glycerol + Membrane-derived-oligosaccharide 6-(glycerophospho)-D-glucose (R04511)

Substrates:
- phosphatidylglycerol; membrane-derived-oligosaccharide D-glucose

Products:
- 1,2-diacyl-sn-glycerol; membrane-derived-oligosaccharide 6-(glycerophospho)-D-glucose

Pathways:
- Teichoic acid biosynthesis (map00552)
- Glycerolipid metabolism (map00561)
- Metabolic pathways (map01100)

Comment:
- 1,2-beta- and 1,6-beta-linked glucose residues in membrane polysaccharides and in synthetic glucosides can act as acceptors.

Orthologs:
- phosphoglycerol transferase (mdoB, K01002): E. coli opgB
- lipoteichoic acid synthase (ltaS, K19005)

History:
- EC 2.7.8.20 created 1986

References:
- Jackson BJ and Kennedy EP. The biosynthesis of membrane-derived oligosaccharides. A membrane-bound phosphoglycerol transferase. J Biol Chem 258:2394-8 (1983) PMID:6296144
